A mathematical model (Homo sapiens)

Compartments: compartment_1 (size 1)

Species
- IIa: initial 0; UniProt P00734 F2
- VIII: initial 0.7; UniProt P00451 F8
- VIIIa: initial 0; UniProt P00451 F8
- APC_PS: initial 0; UniProt P04070 PROC; UniProt P07225 PROS1
- IX: initial 89.6; UniProt P00740 F9
- IXa: initial 0; UniProt P00740 F9
- XIa: initial 0; UniProt P03951 F11
- XI: initial 30.6; UniProt P03951 F11
- XIIa: initial 0; UniProt P00748 F12
- VII: initial 10; UniProt P08709 F7
- VIIa: initial 0; UniProt P08709 F7
- X: initial 174.3; UniProt P00742 F10
- Xa: initial 0; UniProt P00742 F10
- IXa_VIIIa: initial 0; UniProt P00740 F9; UniProt P00451 F8
- V: initial 26.7; UniProt P12259 F5
- Va: initial 0; UniProt P12259 F5
- II: initial 1394.4; UniProt P00734 F2
- F: initial 0; UniProt P02671 FGA; UniProt P02679 FGG; UniProt P02675 FGB
- Fg: initial 8945.5; UniProt P02671 FGA; UniProt P02679 FGG; UniProt P02675 FGB
- DP: initial 0; fixed
- P: initial 0; UniProt P00747 PLG
- XF: initial 0; UniProt P02671 FGA; UniProt P02679 FGG; UniProt P02675 FGB
- XIII: initial 70.3; UniProt P00488 F13A1; UniProt P05160 F13B
- Pg: initial 2154.3; UniProt P00747 PLG
- APC: initial 0; UniProt P04070 PROC
- IIa_Tmod: initial 0; UniProt P07204 THBD; UniProt P00734 F2
- PC: initial 60; UniProt P04070 PROC
- Tmod: initial 50; UniProt P07204 THBD
- TF: initial 300; UniProt P13726 F3
- VIIa_TF: initial 0; UniProt P13726 F3; UniProt P08709 F7
- VII_TF: initial 0; UniProt P13726 F3; UniProt P08709 F7
- Xa_TFPI: initial 0; UniProt P00742 F10; UniProt P10646 TFPI
- TFPI: initial 2.5; UniProt P10646 TFPI
- PS: initial 300; UniProt P07225 PROS1
- VKH2: initial 0.1; CHEBI:28384
- Va_Xa: initial 0; UniProt P12259 F5; UniProt P00742 F10
- CA: initial 0
- XII: initial 375; UniProt P00748 F12
- K: initial 0; UniProt P03952 KLKB1
- ATIII_Heparin: initial 0; CHEBI:28304; UniProt P01008 SERPINC1
- Xa_ATIII_Heparin: initial 0; CHEBI:28304; UniProt P00742 F10; UniProt P01008 SERPINC1
- VK: initial 1; CHEBI:28384
- C_warf: initial 0; fixed; CHEBI:10033
- VKO: initial 0.1; CHEBI:28384
- Pk: initial 450; UniProt P03952 KLKB1
- FDP: initial 0; UniProt P02671 FGA; UniProt P02679 FGG; UniProt P02675 FGB
- D: initial 0
- TAT: initial 0; UniProt P00734 F2; UniProt P01008 SERPINC1
- VIIa_TF_Xa_TFPI: initial 0; UniProt P13726 F3; UniProt P00742 F10; UniProt P08709 F7; UniProt P10646 TFPI
- XIIIa: initial 0; UniProt P00488 F13A1
- IIa_ATIII_Heparin: initial 0; CHEBI:28304; UniProt P01008 SERPINC1; UniProt P00734 F2
- A_warf: initial 0; fixed; CHEBI:10033
- IXa_ATIII_Heparin: initial 0; CHEBI:28304; UniProt P00740 F9; UniProt P01008 SERPINC1
- VK_p: initial 0; CHEBI:28384

Reactions
1. r1 : VIII => VIIIa
   essential activator: IIa
   rate = compartment_1 * Hyperbolic_rate_law(v, VIII, IIa, k)
   with v = 50000, k = 1e-06
2. r2 : VIIIa => (nothing)
   essential activator: APC_PS
   rate = compartment_1 * Hyperbolic_rate_law(v, VIIIa, APC_PS, k)
   with v = 50, k = 1
3. r3 : IX => IXa
   essential activator: XIa
   rate = compartment_1 * Hyperbolic_rate_law(v, IX, XIa, k)
   with v = 7, k = 10
4. r4 : XI => XIa
   essential activator: XIIa
   rate = compartment_1 * Hyperbolic_rate_law(v, XI, XIIa, k)
   with v = 7, k = 1
5. r5 : XI => XIa
   essential activator: IIa
   rate = compartment_1 * Hyperbolic_rate_law(v, XI, IIa, k)
   with v = 10, k = 10
6. r6 : VII => VIIa
   essential activator: IIa
   rate = compartment_1 * Hyperbolic_rate_law(v, VII, IIa, k)
   with v = 0.1, k = 10
7. r7 : X => Xa
   essential activator: IXa
   rate = compartment_1 * Hyperbolic_rate_law(v, X, IXa, k)
   with v = 0.02, k = 10
8. r8 : X => Xa
   essential activator: IXa_VIIIa
   rate = compartment_1 * Hyperbolic_rate_law(v, X, IXa_VIIIa, k)
   with v = 2, k = 0.1
9. r9 : X => Xa
   essential activator: VIIa
   rate = compartment_1 * Hyperbolic_rate_law(v, X, VIIa, k)
   with v = 1e-09, k = 10
10. r10: V => Va
   essential activator: IIa
   rate = compartment_1 * Hyperbolic_rate_law(v, V, IIa, k)
   with v = 50000, k = 10
11. r11: Va => (nothing)
   essential activator: APC_PS
   rate = compartment_1 * Hyperbolic_rate_law(v, Va, APC_PS, k)
   with v = 50, k = 1
12. r12: II => IIa
   essential activator: Va_Xa
   rate = compartment_1 * Hyperbolic_rate_law(v, II, Va_Xa, k)
   with v = 100, k = 10
13. r13: II => IIa
   essential activator: Xa
   rate = compartment_1 * Hyperbolic_rate_law(v, II, Xa, k)
   with v = 9, k = 500
14. r14: Fg => F
   essential activator: IIa
   rate = compartment_1 * Hyperbolic_rate_law(v, Fg, IIa, k)
   with v = 20000, k = 0.5
15. r15: Fg => FDP
   essential activator: P
   rate = compartment_1 * Hyperbolic_rate_law(v, Fg, P, k)
   with v = 500, k = 500
16. r16: F => XF
   essential activator: XIIIa
   rate = compartment_1 * Hyperbolic_rate_law(v, F, XIIIa, k)
   with v = 7, k = 10
17. r17: F => FDP
   essential activator: P
   rate = compartment_1 * Hyperbolic_rate_law(v, F, P, k)
   with v = 7, k = 10
18. r18: XF => D
   essential activator: P
   rate = compartment_1 * Hyperbolic_rate_law(v, XF, P, k)
   with v = 7, k = 100
19. r19: XF => D
   essential activator: APC_PS
   rate = compartment_1 * Hyperbolic_rate_law(v, XF, APC_PS, k)
   with v = 1, k = 1
20. r20: XIII => XIIIa
   essential activator: IIa
   rate = compartment_1 * Hyperbolic_rate_law(v, XIII, IIa, k)
   with v = 7, k = 1
21. r21: Pg => P
   essential activator: IIa
   rate = compartment_1 * Hyperbolic_rate_law(v, Pg, IIa, k)
   with v = 7, k = 5000
22. r22: Pg => P
   essential activator: F
   rate = compartment_1 * Hyperbolic_rate_law(v, Pg, F, k)
   with v = 5, k = 10000
23. r23: Pg => P
   essential activator: APC_PS
   rate = compartment_1 * Hyperbolic_rate_law(v, Pg, APC_PS, k)
   with v = 2, k = 1
24. r24: PC => APC
   essential activator: IIa_Tmod
   rate = compartment_1 * Hyperbolic_rate_law(v, PC, IIa_Tmod, k)
   with v = 7, k = 1
25. r25: Va_Xa => (nothing)
   essential activator: APC_PS
   rate = compartment_1 * Hyperbolic_rate_law(v, Va_Xa, APC_PS, k)
   with v = 2, k = 1
26. r26: IXa + VIIIa => IXa_VIIIa
   rate = compartment_1 * Irreversible_association(IXa, VIIIa, c)
   with c = 0.01
27. r27: Va + Xa => Va_Xa
   rate = compartment_1 * Irreversible_association(Va, Xa, c)
   with c = 0.5
28. r28: IIa + Tmod => IIa_Tmod
   rate = compartment_1 * Irreversible_association(IIa, Tmod, c)
   with c = 0.5
29. r29: VIIa + TF => VIIa_TF
   rate = compartment_1 * Irreversible_association(VIIa, TF, c)
   with c = 0.5
30. r30: VII + TF => VII_TF
   rate = compartment_1 * Irreversible_association(VII, TF, c)
   with c = 0.1
31. r31: VIIa_TF + Xa_TFPI => VIIa_TF_Xa_TFPI
   rate = compartment_1 * Irreversible_association(VIIa_TF, Xa_TFPI, c)
   with c = 0.5
32. r32: Xa + TFPI => Xa_TFPI
   rate = compartment_1 * Irreversible_association(Xa, TFPI, c)
   with c = 0.5
33. r33: VII_TF => VIIa_TF
   essential activator: Xa
   rate = compartment_1 * Hyperbolic_rate_law(v, VII_TF, Xa, k)
   with v = 70, k = 1
34. r34: X => Xa
   essential activator: VIIa_TF
   rate = compartment_1 * Hyperbolic_rate_law(v, X, VIIa_TF, k)
   with v = 900, k = 200
35. r35: IX => IXa
   essential activator: VIIa_TF
   rate = compartment_1 * Hyperbolic_rate_law(v, IX, VIIa_TF, k)
   with v = 70, k = 1
36. r36: VII_TF => VIIa_TF
   essential activator: TF
   rate = compartment_1 * Hyperbolic_rate_law(v, VII_TF, TF, k)
   with v = 1000, k = 1
37. r37: APC + PS => APC_PS
   rate = compartment_1 * Irreversible_association(APC, PS, c)
   with c = 0.5
38. r38: VII => VIIa
   essential activator: Xa
   rate = compartment_1 * Hyperbolic_rate_law(v, VII, Xa, k)
   with v = 1, k = 10
39. r39: VII => VIIa
   essential activator: VIIa_TF
   rate = compartment_1 * Hyperbolic_rate_law(v, VII, VIIa_TF, k)
   with v = 1, k = 10
40. r40: VII => VIIa
   essential activator: IXa
   rate = compartment_1 * Hyperbolic_rate_law(v, VII, IXa, k)
   with v = 0.2, k = 10
41. r41: XII => XIIa
   essential activator: CA
   rate = compartment_1 * Hyperbolic_rate_law(v, XII, CA, k)
   with v = 7, k = 1
42. r42: XII => XIIa
   essential activator: K
   rate = compartment_1 * Hyperbolic_rate_law(v, XII, K, k)
   with v = 70, k = 1
43. r43: Pk => K
   essential activator: XIIa
   rate = compartment_1 * Hyperbolic_rate_law(v, Pk, XIIa, k)
   with v = 7, k = 1
44. r44: IIa + ATIII_Heparin => IIa_ATIII_Heparin
   rate = compartment_1 * Irreversible_association(IIa, ATIII_Heparin, c44)
45. r45: Xa + ATIII_Heparin => Xa_ATIII_Heparin
   rate = compartment_1 * Irreversible_association(Xa, ATIII_Heparin, c45)
46. r46: IXa + ATIII_Heparin => IXa_ATIII_Heparin
   rate = compartment_1 * Irreversible_association(IXa, ATIII_Heparin, c46)
47. r47: VK => VKH2
   modifier: C_warf (lowers the rate)
   rate = compartment_1 * Warfarin_inhibited_first_order_kinetics(I_max, C_warf, IC50, VK, d_VK2)
48. r48: VKO => VK
   modifier: C_warf (lowers the rate)
   rate = compartment_1 * Warfarin_inhibited_first_order_kinetics(I_max, C_warf, IC50, VKO, d_VKO)
49. pII_VKH2: (nothing) => II
   modifier: VKH2 (raises the rate)
   rate = compartment_1 * VKH2mediated_factor_production(d_II, II0, VKH2, VKH20)
50. pVII_VKH2: (nothing) => VII
   modifier: VKH2 (raises the rate)
   rate = compartment_1 * VKH2mediated_factor_production(d_VII, VII0, VKH2, VKH20)
51. pIX_VKH2: (nothing) => IX
   modifier: VKH2 (raises the rate)
   rate = compartment_1 * VKH2mediated_factor_production(d_IX, IX0, VKH2, VKH20)
52. pX_VKH2: (nothing) => X
   modifier: VKH2 (raises the rate)
   rate = compartment_1 * VKH2mediated_factor_production(d_X, X0, VKH2, VKH20)
53. pPC_VKH2: (nothing) => PC
   modifier: VKH2 (raises the rate)
   rate = compartment_1 * VKH2mediated_factor_production(d_PC, PC0, VKH2, VKH20)
54. pPS_VKH2: (nothing) => PS
   modifier: VKH2 (raises the rate)
   rate = compartment_1 * VKH2mediated_factor_production(d_PS, PS0, VKH2, VKH20)
55. dFg: Fg => FDP
   rate = compartment_1 * d_Fg * Fg
56. dF: F => FDP
   rate = compartment_1 * k1 * F
   with k1 = 0.05
57. dXF: XF => D
   rate = compartment_1 * k1 * XF
   with k1 = 0.05
58. dII: II => (nothing)
   rate = compartment_1 * d_II * II
59. dIIa: IIa => TAT
   rate = compartment_1 * k1 * IIa
   with k1 = 67.4
60. dTF: TF => (nothing)
   rate = compartment_1 * k1 * TF
   with k1 = 0.05
61. dV: V => (nothing)
   rate = compartment_1 * d_V * V
62. dVa: Va => (nothing)
   rate = compartment_1 * k1 * Va
   with k1 = 20
63. dVII: VII => (nothing)
   rate = compartment_1 * d_VII * VII
64. dVIIa: VIIa => (nothing)
   rate = compartment_1 * k1 * VIIa
   with k1 = 20
65. dVIII: VIII => (nothing)
   rate = compartment_1 * d_VIII * VIII
66. dVIIIa: VIIIa => (nothing)
   rate = compartment_1 * k1 * VIIIa
   with k1 = 20
67. dX: X => (nothing)
   rate = compartment_1 * d_X * X
68. dXa: Xa => (nothing)
   rate = compartment_1 * k1 * Xa
   with k1 = 20
69. dIX: IX => (nothing)
   rate = compartment_1 * d_IX * IX
70. dIXa: IXa => (nothing)
   rate = compartment_1 * k1 * IXa
   with k1 = 20
71. dXII: XII => (nothing)
   rate = compartment_1 * d_XII * XII
72. dXIIa: XIIa => (nothing)
   rate = compartment_1 * k1 * XIIa
   with k1 = 20
73. dXIII: XIII => (nothing)
   rate = compartment_1 * d_XIII * XIII
74. dXIIIa: XIIIa => (nothing)
   rate = compartment_1 * k1 * XIIIa
   with k1 = 0.69
75. dPk: Pk => (nothing)
   rate = compartment_1 * d_Pk * Pk
76. dK: K => (nothing)
   rate = compartment_1 * k1 * K
   with k1 = 20
77. dPg: Pg => (nothing)
   rate = compartment_1 * d_Pg * Pg
78. dP: P => (nothing)
   rate = compartment_1 * k1 * P
   with k1 = 20
79. dPC: PC => (nothing)
   rate = compartment_1 * d_PC * PC
80. dAPC: APC => (nothing)
   rate = compartment_1 * k1 * APC
   with k1 = 20.4
81. dPS: PS => (nothing)
   rate = compartment_1 * d_PS * PS
82. dFDP: FDP => (nothing)
   rate = compartment_1 * k1 * FDP
   with k1 = 3.5
83. dD: D => (nothing)
   rate = compartment_1 * k1 * D
   with k1 = 0.1
84. dTFPI: TFPI => (nothing)
   rate = compartment_1 * d_TFPI * TFPI
85. dVIIa_TF: VIIa_TF => (nothing)
   rate = compartment_1 * k1 * VIIa_TF
   with k1 = 20
86. dVII_TF: VII_TF => (nothing)
   rate = compartment_1 * k1 * VII_TF
   with k1 = 0.7
87. dAPC_PS: APC_PS => (nothing)
   rate = compartment_1 * k1 * APC_PS
   with k1 = 20
88. dVa_Xa: Va_Xa => (nothing)
   rate = compartment_1 * k1 * Va_Xa
   with k1 = 20
89. dIXa_VIIIa: IXa_VIIIa => (nothing)
   rate = compartment_1 * k1 * IXa_VIIIa
   with k1 = 20
90. dTmod: Tmod => (nothing)
   rate = compartment_1 * d_Tmod * Tmod
91. dIIa_Tmod: IIa_Tmod => (nothing)
   rate = compartment_1 * k1 * IIa_Tmod
   with k1 = 20
92. dXa_TFPI: Xa_TFPI => (nothing)
   rate = compartment_1 * k1 * Xa_TFPI
   with k1 = 20
93. dVIIa_TF_Xa_TFPI: VIIa_TF_Xa_TFPI => (nothing)
   rate = compartment_1 * k1 * VIIa_TF_Xa_TFPI
   with k1 = 20
94. dTAT: TAT => (nothing)
   rate = compartment_1 * k1 * TAT
   with k1 = 0.2
95. dCA: CA => (nothing)
   rate = compartment_1 * k1 * CA
   with k1 = 0.05
96. dXIa: XIa => (nothing)
   rate = compartment_1 * k1 * XIa
   with k1 = 20
97. dVKH2: VKH2 => VKO
   rate = compartment_1 * d_VKH2 * VKH2
98. VK_transport: VK <=> VK_p
   rate = compartment_1 * (VitaminK_k12 * VK - VitaminK_k21_Vc * VK_p)
99. eHeparin: ATIII_Heparin => (nothing)
   rate = compartment_1 * Heparin_ke * ATIII_Heparin
100. eHeparinXa: Xa_ATIII_Heparin => (nothing)
   rate = compartment_1 * Heparin_ke * Xa_ATIII_Heparin
101. eHeparinIXa: IXa_ATIII_Heparin => (nothing)
   rate = compartment_1 * Heparin_ke * IXa_ATIII_Heparin
102. eHeparinIIa: IIa_ATIII_Heparin => (nothing)
   rate = compartment_1 * Heparin_ke * IIa_ATIII_Heparin
103. dXI: XI => (nothing)
   rate = compartment_1 * k1 * XI
   with k1 = 0.1
104. pXII: (nothing) => XII
   rate = compartment_1 * Factor_production(XII0, d_XII)
105. pVIII: (nothing) => VIII
   rate = compartment_1 * Factor_production(VIII0, d_VIII)
106. pXI: (nothing) => XI
   rate = compartment_1 * Factor_production(XI0, d_XI)
107. pV: (nothing) => V
   rate = compartment_1 * Factor_production(V0, d_V)
108. pFg: (nothing) => Fg
   rate = compartment_1 * Factor_production(Fg0, d_Fg)
109. pXIII: (nothing) => XIII
   rate = compartment_1 * Factor_production(XIII0, d_XIII)
110. pPg: (nothing) => Pg
   rate = compartment_1 * Factor_production(Pg0, d_Pg)
111. pTmod: (nothing) => Tmod
   rate = compartment_1 * Factor_production(Tmod0, d_Tmod)
112. pTFPI: (nothing) => TFPI
   rate = compartment_1 * Factor_production(TFPI0, d_TFPI)
113. pPk: (nothing) => Pk
   rate = compartment_1 * Factor_production(Pk0, d_Pk)
114. pVK: (nothing) => VK
   rate = compartment_1 * Factor_production(VK0, d_VK)
115. dVK: VK => (nothing)
   rate = compartment_1 * d_VK * VK

Rules and equations
- DP = FDP + D
- d(C_warf)/dt = Warfarin_ka * A_warf / Warfarin_Vd - Warfarin_ke * C_warf
- d(A_warf)/dt = (-Warfarin_ka) * A_warf
- d(Integral_Fibrin)/dt = F

Functions
- Irreversible_association(s1, s2, c) = s1 * s2 / c
- Hyperbolic_rate_law(v, substrate, enzyme, k) = v * substrate * enzyme / (k + enzyme)
- Factor_production(initial, degradation) = initial * degradation
- VKH2mediated_factor_production(d_factor, factor_initial, VKH2, VKH2_initial) = d_factor * factor_initial * VKH2 / VKH2_initial
- Warfarin_inhibited_first_order_kinetics(Imax, Cwarf, IC50, substrate, degradation) = degradation * substrate * (1 - Imax * Cwarf / (IC50 + Cwarf))

Parameters
I_max = 1; IC50 = 0.34; II0 (II(0)) = 1394.4; VII0 (VII(0)) = 10; IX0 (IX(0)) = 89.6; X0 (X(0)) = 174.3; PC0 (PC(0)) = 60; PS0 (PS(0)) = 300; VKH20 (VKH2(0)) = 0.1; d_II = 0.01; d_VII = 0.12; d_IX = 0.029
d_X = 0.018; d_PC = 0.05; d_PS = 0.0165; VitaminK_Vc = 24; d_VK2 = 0.0228; d_VKH2 = 0.228; d_VKO = 0.228; VK0 (VK(0)) = 1; VKO0 (VKO(0)) = 0.1; VitaminK_k21_Vc (VitaminK_k21/Vc) = 0.000508333; VitaminK_k12 = 0.0587; Heparin_ke = 0.693
Warfarin_ka = 1; Warfarin_Vd = 10; Warfarin_CL = 0.2; Warfarin_ke = 0.02; Integral_Fibrin = 0; d_XII = 0.012; d_VIII = 0.058; d_XI = 0.1; d_V = 0.043; d_Fg = 0.032; d_XIII = 0.0036; d_Pg = 0.05
d_Tmod = 0.05; d_TFPI = 20; d_Pk = 0.05; XII0 (XII(0)) = 375; VIII0 (VIII(0)) = 0.7; XI0 (XI(0)) = 30.6; V0 (V(0)) = 26.7; Fg0 (Fg(0)) = 8945.5; XIII0 (XIII(0)) = 70.3; Pg0 (Pg(0)) = 2154.3; Tmod0 (Tmod(0)) = 50; TFPI0 (TFPI(0)) = 2.5
Pk0 (Pk(0)) = 450; R1 = 0.140845; R2 = 1; c44 = 0.119718; c45 = 0.85; c46 = 0.85; clottingTime_s (clottingTime [s]) = 0; d_VK = 0.2052

Initial assignments
- VIII = VIII0
- IX = IX0
- XI = XI0
- VII = VII0
- X = X0
- V = V0
- II = II0
- Fg = Fg0
- XIII = XIII0
- Pg = Pg0
- PC = PC0
- Tmod = Tmod0
- TFPI = TFPI0
- PS = PS0
- VKH2 = VKH20
- XII = XII0
- VK = VK0
- VKO = VKO0
- Pk = Pk0
- d_VKH2 = d_VK2 * VK0 / VKH20
- d_VKO = d_VK2 * VK0 / VKO0
- VitaminK_k21_Vc = 0.0122 / VitaminK_Vc
- Warfarin_ke = Warfarin_CL / Warfarin_Vd
- c44 = c45 * R1
- c46 = c45 * R2

Events
- clottingTime event: when Integral_Fibrin * 3600 > 1500, set clottingTime_s = time * 3600
- dilution event: when time > 0, set compartment_1 = compartment_1 * 3

This is Wajima2009_BloodCoagulation_PTtest (BioModels BIOMD0000000339).

Organism: Homo sapiens
Publication: PMID 19516255
Annotated as: GO:0072378

This model is from the article:
A comprehensive model for the humoral coagulation network in humans.
Wajima T, Isbister GK, Duffull SB. Clinical Pharmacology and therapeuticsVolume 86, Issue 3, 10 June 2009, EPub 19516255,
Abstract:
Coagulation is an important process in hemostasis and comprises a complicated interaction of multiple enzymes and proteins. We have developed a mechanistic quantitative model of the coagulation network. The model accurately describes the time courses of coagulation factors following in vivo activation as well as in vitro blood coagulation tests of prothrombin time (PT, often reported as international normalized ratio (INR)) and activated partial thromboplastin time (aPTT). The model predicts the concentration-time and time-effect profiles of warfarin, heparins, and vitamin K in humans. The model can be applied to predict the time courses of coagulation kinetics in clinical situations (e.g., hemophilia) and for biomarker identification during drug development. The model developed in this study is the first quantitative description of the comprehensive coagulation network.